Pathway: L-cysteine biosynthesis
Organism: Solanum tuberosum (Potato)

Class: Amino-acid biosynthesis

Sub-pathway: L-cysteine from L-serine
Step 2 of 2: Cysteine synthase, UniProt O81154, EC 2.5.1.47
  O-acetyl-L-serine + hydrogen sulfide = L-cysteine + acetate [RHEA:14829]
  Cofactors: pyridoxal 5'-phosphate
  Location: Cytoplasm
Step 2 of 2: Cysteine synthase, chloroplastic/chromoplastic, UniProt O81155, EC 2.5.1.47
  O-acetyl-L-serine + hydrogen sulfide = L-cysteine + acetate [RHEA:14829]
  Cofactors: pyridoxal 5'-phosphate
  Location: Plastid, chloroplast stroma. Plastid, chromoplast
